Curated chemical-gene interactions, Comparative Toxicogenomics Database
Organism: Homo sapiens

The compound results in decreased activity of protein:
- KCNH2 (PMID 28551711)

The compound affects the secretion of protein:
- PRL (PMID 20373475)

Interactions in context:
- the compound inhibits the reaction [SLC22A2 protein results in increased uptake of 4-(4-dimethylaminostyryl)-1-methylpyridinium] (PMID 21599003)

Compound: perospirone (MeSH C065533)
